sema5ba (ZFIN:ZDB-GENE-070912-187)
GO-CAM causal activity model. Organism: Danio rerio.

Annotated activities:
- sema5ba acts causally upstream of or within axonogenesis involved in innervation [PMID 26733807]
- sema5ba acts causally upstream of or within sensory perception of touch [PMID 26733807]